Organism: Homo sapiens
Category: Metabolite Pathway / Metabolic

Summary
Gadodiamide is a paramagnetic gadolinium-based contrast agent (GBCA) that is used in MR imaging procedures to assist in the visualization of blood vessels. It is intravenously injected and is commonly marketed under the trade name Omniscan and used in MRI to visualize lesions with abnormal vascularity in the brain (intracranial lesions), spine, and associated tissues. There is no detectable biotransformation or decomposition of gadodiamide.

Proteins
Solute carrier organic anion transporter family member 1B1 (SLCO1B1, Q9Y6L6)

Compounds and other labels in the diagram
Gadodiamide; Gadolinium; Liver

References
PMID 29126136, PMID 10358072, PMID 10601278, PMID 10644574

Pathway: Gadodiamide Metabolism (SMP0126926, PW128541)